# Topoisomerase
Organism: Homo sapiens
Source: UniProt keyword, keyword

Members (7):
SPO11, TOP1, TOP1MT, TOP2A, TOP2B, TOP3A, TOP3B